MNXR204318: reaction in the MetaNetX namespace

Reaction: Ureidoisobutyric acid (MNXM1363400) + H(+) (MNXM1) + H2O (WATER) = CO2 (MNXM13) + (R)-3-amino-2-methylpropanoate (MNXM162802) + NH4(+) (MNXM729302)
Mass and charge balanced.
Compounds:
- Ureidoisobutyric acid (MNXM1363400; hmdb:HMDB0002031), C5H10N2O3, charge 0, SMILES C[C@@H](CNC(N)=O)C(=O)O
- H(+) (MNXM1; mnx:PROTON), H, charge 1, SMILES [H+]
- H2O (WATER; mnx:WATER), H2O, charge 0, SMILES [H]O[H]
- CO2 (MNXM13; chebi:16526), CO2, charge 0, SMILES O=C=O
- (R)-3-amino-2-methylpropanoate (MNXM162802; chebi:57731), C4H9NO2, charge 0, SMILES C[C@H](C[NH3+])C(=O)[O-]
- NH4(+) (MNXM729302; chebi:28938), H4N, charge 1, SMILES [H][N+]([H])([H])[H]

The same reaction in each source database:
- VMH BUP2: Water + 2 h + 3-Ureidoisobutyrate => Ammonium + Carbon dioxide + D-3-Amino-isobutanoate
